An enzyme

## Reaction
* ATP + beta-L-fucose = ADP + beta-L-fucose 1-phosphate

## Reactions in KEGG
* ATP + L-Fucose <=> ADP + L-Fucose 1-phosphate (R03161)
* ATP + beta-L-Fucopyranose <=> ADP + L-Fucose 1-phosphate (R13637)

## Substrates
* ATP; beta-L-fucose

## Products
* ADP; beta-L-fucose 1-phosphate

## Pathways
* Fructose and mannose metabolism (map00051)
* Amino sugar and nucleotide sugar metabolism (map00520)
* Metabolic pathways (map01100)

The enzyme described above: fucokinase
EC 2.7.1.52
Class: Transferases > Transferring phosphorus-containing groups > Phosphotransferases with an alcohol group as acceptor
Systematic name: ATP:beta-L-fucose 1-phosphotransferase
Also called: fucokinase (phosphorylating); fucose kinase; L-fucose kinase; L-fucokinase; ATP:6-deoxy-L-galactose 1-phosphotransferase; ATP:L-fucose 1-phosphotransferase

## Comment
* Requires a divalent cation for activity, with Mg2+ and Fe2+ giving rise to the highest enzyme activity. Forms part of a salvage pathway for reutilization of L-fucose. Can also phosphorylate D-arabinose, but more slowly.

## Orthologs
* fucokinase (FUK, K05305): human FCSK
* arabinokinase / fucokinase / arabinose-1-phosphate guanylyltransferase / fucose-1-phosphate guanylyltransferase (AFKP80, K25315)
* fucokinase / fucose-1-phosphate guanylyltransferase (FKGP, fkp, K25314): Arabidopsis FKGP

## History
* EC 2.7.1.52 created 1972, modified 2004

## References
* Ishihara H et al. The metabolism of L-fucose. 3. The enzymatic synthesis of beta-L-fucose 1-phosphate. J Biol Chem 243:1103-9 (1968) PMID:5646161
* Butler W and Serif GS. Fucokinase, its anomeric specificity and mechanism of phosphate group transfer. Biochim Biophys Acta 829:238-43 (1985) PMID:2986701
* Park SH et al. Purification to apparent homogeneity and properties of pig kidney L-fucose kinase. J Biol Chem 273:5685-91 (1998) PMID:9488699
